Reaction: Diphosphate + Orotidine 5'-phosphate <-> 5-Phospho-alpha-D-ribose 1-diphosphate + Orotate (SABIO-RK)

Phaseolus vulgaris: orotate phosphoribosyltransferase (EC 2.4.2.10). Source: Orotidine-5'-phosphate decarboxylase and pyrophosphorylase of bean leaves (PMID 6040896).
  Orotate + 5-Phospho-alpha-D-ribose 1-diphosphate => Diphosphate + Orotidine 5'-phosphate; tissue leaf; activated by Mg2+; rate law Michaelis-Menten; pH 7.2; concentration(5-Phospho-alpha-D-ribose 1-diphosphate) 0.0001 M, Km(Orotate) 3.5e-06 M, concentration(Orotate) 2e-06 to 0.0001 M, concentration(Mg2+) 0.004 M
  Orotate + 5-Phospho-alpha-D-ribose 1-diphosphate => Orotidine 5'-phosphate + Diphosphate; tissue leaf; activated by Mg2+; rate law Michaelis-Menten; pH 7.2; concentration(5-Phospho-alpha-D-ribose 1-diphosphate) 1e-05 to 0.00025 M, Km(5-Phospho-alpha-D-ribose 1-diphosphate) 7.5e-05 M, concentration(Orotate) 5e-05 M, concentration(Mg2+) 0.004 M
Saccharomyces cerevisiae: orotate phosphoribosyltransferase (EC 2.4.2.10). Source: Studies of the kinetic mechanism of orotate phosphoribosyltransferase from yeast (PMID 218950).
  Orotate + 5-Phospho-alpha-D-ribose 1-diphosphate => Diphosphate + Orotidine 5'-phosphate; rate law Ping Pong Bi Bi; pH 8, 25 °C; concentration(Orotate) 3e-05 to 0.0003 M, concentration(5-Phospho-alpha-D-ribose 1-diphosphate) 2e-05 to 0.0001 M, Vmax 0.000475 mol s^-1 g^-1, Km(5-Phospho-alpha-D-ribose 1-diphosphate) 3.8e-05 ± 6e-06 M, Keq 0.49 ± 0.01, concentration(unknown compound) 0.0002 mg/ml, Km(Orotate) 3.5e-05 ± 9e-06 M
  Orotidine 5'-phosphate + Diphosphate => Orotate + 5-Phospho-alpha-D-ribose 1-diphosphate; rate law Ping Pong Bi Bi; pH 8, 25 °C; concentration(unknown compound) 0.0002 mg/ml, Km(Orotidine 5'-phosphate) 8e-06 ± 2e-06 M, Km(Diphosphate) 9.6e-05 ± 6e-06 M, concentration(Orotidine 5'-phosphate) 1.3e-05 to 0.000125 M, concentration(Diphosphate) 0.00025 to 0.0025 M, Vmax 0.0005217 mol s^-1 g^-1
  5-Phospho-alpha-D-ribose 1-diphosphate + Orotate => Orotidine 5'-phosphate + Diphosphate; inhibited by Phosphate; rate law Competitive inhibition; pH 8, 25 °C; Ki(Phosphate) 0.008 ± 0.001 M
  5-Phospho-alpha-D-ribose 1-diphosphate + Orotate => Diphosphate + Orotidine 5'-phosphate; inhibited by Ribose 5-phosphate; rate law Competitive inhibition; pH 8, 25 °C; Ki(Ribose 5-phosphate) 0.011 ± 0.003 M
  5-Phospho-alpha-D-ribose 1-diphosphate + Orotate => Orotidine 5'-phosphate + Diphosphate; inhibited by Erythrose-4-phosphate; rate law Competitive inhibition; pH 8, 25 °C; Ki(Erythrose-4-phosphate) 0.004 ± 0.001 M
  Orotate + 5-Phospho-alpha-D-ribose 1-diphosphate => Orotidine 5'-phosphate + Diphosphate; inhibited by Arabinose 5-phosphate; rate law Competitive inhibition; pH 8, 25 °C; Ki(Arabinose 5-phosphate) 0.2 ± 0.02 M
  5-Phospho-alpha-D-ribose 1-diphosphate + Orotate => Diphosphate + Orotidine 5'-phosphate; inhibited by Fructose 1-phosphate; rate law Competitive inhibition; pH 8, 25 °C; Ki(Fructose 1-phosphate) 0.008 ± 0.002 M
  5-Phospho-alpha-D-ribose 1-diphosphate + Orotate => Diphosphate + Orotidine 5'-phosphate; inhibited by Fructose 6-phosphate; rate law Competitive inhibition; pH 8, 25 °C; Ki(Fructose 6-phosphate) 0.012 ± 0.004 M
  Orotate + 5-Phospho-alpha-D-ribose 1-diphosphate => Orotidine 5'-phosphate + Diphosphate; inhibited by Anthranilate; rate law Competitive inhibition; pH 8, 25 °C; Ki(Anthranilate) 0.0012 ± 0.0004 M
  Orotate + 5-Phospho-alpha-D-ribose 1-diphosphate => Orotidine 5'-phosphate + Diphosphate; inhibited by Dihydroorotate; rate law Competitive inhibition; pH 8, 25 °C; Ki(Dihydroorotate) 0.0005 ± 0.0001 M
  5-Phospho-alpha-D-ribose 1-diphosphate + Orotate => Diphosphate + Orotidine 5'-phosphate; inhibited by Nicotinate; rate law Competitive inhibition; pH 8, 25 °C; Ki(Nicotinate) 0.015 ± 0.004 M
  5-Phospho-alpha-D-ribose 1-diphosphate + Orotate => Orotidine 5'-phosphate + Diphosphate; rate law Competitive product inhibition; pH 8, 25 °C; Km(Orotate) 3.5e-05 ± 9e-06 M, concentration(unknown compound) 0.0002 mg/ml, concentration(5-Phospho-alpha-D-ribose 1-diphosphate) 2e-05 to 0.0001 M, Vmax 0.000475 mol s^-1 g^-1, Ki(Orotidine 5'-phosphate) 1e-05 ± 2e-06 M, Km(5-Phospho-alpha-D-ribose 1-diphosphate) 3.8e-05 ± 6e-06 M, concentration(Orotate) 7.5e-05 to 0.0003 M, concentration(Orotidine 5'-phosphate) 0 to 2e-05 M
  5-Phospho-alpha-D-ribose 1-diphosphate + Orotate => Orotidine 5'-phosphate + Diphosphate; rate law Mixed product inhibition; pH 8, 25 °C; concentration(5-Phospho-alpha-D-ribose 1-diphosphate) 2e-05 to 0.0001 M, Km(Orotate) 3.5e-05 ± 9e-06 M, concentration(unknown compound) 0.0002 mg/ml, concentration(Orotate) 7.5e-05 to 0.0003 M, concentration(Diphosphate) 0 to 0.0002 M, Vmax 0.000475 mol s^-1 g^-1, Ki(Diphosphate) 0.000131 ± 5e-05 M, Km(5-Phospho-alpha-D-ribose 1-diphosphate) 3.8e-05 ± 6e-06 M
  Diphosphate + Orotidine 5'-phosphate => Orotate + 5-Phospho-alpha-D-ribose 1-diphosphate; rate law Competitive product inhibition; pH 8, 25 °C; Ki(Orotate) 6.3e-05 ± 1.2e-05 M, concentration(Orotate) 0 to 9e-05 M, concentration(Diphosphate) 3e-05 to 0.001 M, concentration(Orotidine 5'-phosphate) 1e-05 to 9e-05 M, Km(Diphosphate) 9.6e-05 ± 6e-06 M, concentration(unknown compound) 0.0002 mg/ml, Vmax 0.0005217 mol s^-1 g^-1, Km(Orotidine 5'-phosphate) 8e-06 ± 2e-06 M
  Diphosphate + Orotidine 5'-phosphate => Orotate + 5-Phospho-alpha-D-ribose 1-diphosphate; rate law Product inhibition; pH 8, 25 °C; Ki(5-Phospho-alpha-D-ribose 1-diphosphate) 4.2e-05 ± 5e-06 M, concentration(unknown compound) 0.0002 mg/ml, Km(Diphosphate) 9.6e-05 ± 6e-06 M, Vmax 0.0005217 mol s^-1 g^-1, Km(Orotidine 5'-phosphate) 8e-06 ± 2e-06 M
Salmonella typhimurium: orotate phosphoribosyltransferase (EC 2.4.2.10).
  Orotidine 5'-phosphate + Diphosphate => Orotate + 5-Phospho-alpha-D-ribose 1-diphosphate; rate law Michaelis-Menten; pH 8, 30 °C; Km(Orotidine 5'-phosphate) 5e-06 ± 4e-07 M, Vmax 0.0007833 ± 1.667e-05 katal g^-1, concentration(unknown compound) 0.002 mg/ml, concentration(Diphosphate) 0.002 M, kcat/Km(Orotidine 5'-phosphate) 1.3e+06 M^-1 s^-1, concentration(Orotidine 5'-phosphate) 2e-06 to 3e-05 M
  Orotate + 5-Phospho-alpha-D-ribose 1-diphosphate => Diphosphate + Orotidine 5'-phosphate; rate law Michaelis-Menten; pH 8, 30 °C; Vmax 0.001467 ± 1.667e-05 katal g^-1, concentration(unknown compound) 0.002 mg/ml, concentration(Orotate) 0.0003 M, Km(5-Phospho-alpha-D-ribose 1-diphosphate) 4.9e-05 ± 5e-06 M, kcat/Km(5-Phospho-alpha-D-ribose 1-diphosphate) 6.9e+05 M^-1 s^-1, concentration(5-Phospho-alpha-D-ribose 1-diphosphate) 2e-05 to 0.00016 M
  Diphosphate + Orotidine 5'-phosphate => 5-Phospho-alpha-D-ribose 1-diphosphate + Orotate; rate law Michaelis-Menten; pH 8, 30 °C; concentration(Orotidine 5'-phosphate) 0.0001 M, concentration(Diphosphate) 1e-05 to 0.0001 M, Vmax 0.0007833 ± 1.667e-05 katal g^-1, kcat/Km(Diphosphate) 5.5e+05 M^-1 s^-1, concentration(unknown compound) 0.002 mg/ml, Km(Diphosphate) 3.3e-05 ± 1e-06 M
  Diphosphate + Orotidine 5'-phosphate => 5-Phospho-alpha-D-ribose 1-diphosphate + Orotate; rate law Michaelis-Menten; pH 8, 30 °C; concentration(unknown compound) 0.002 mg/ml, concentration(Orotidine 5'-phosphate) 2e-06 to 3e-05 M, Km(Orotidine 5'-phosphate) 5e-06 ± 4e-07 M, concentration(Diphosphate) 0.002 M, kcat 18 ± 0.3 s^-1, kcat/Km(Orotidine 5'-phosphate) 3.6e+06 M^-1 s^-1
  Diphosphate + Orotidine 5'-phosphate => 5-Phospho-alpha-D-ribose 1-diphosphate + Orotate; rate law Michaelis-Menten; pH 8, 30 °C; concentration(Diphosphate) 1e-05 to 0.0001 M, Km(Diphosphate) 3.3e-05 ± 1e-06 M, kcat 18 ± 0.3 s^-1, concentration(unknown compound) 0.002 mg/ml, kcat/Km(Diphosphate) 5.5e+05 M^-1 s^-1, concentration(Orotidine 5'-phosphate) 0.0001 M
Salmonella typhimurium: orotate phosphoribosyltransferase (EC 2.4.2.10), pyrE (P08870). Source: Locations and functional roles of conserved lysine residues in Salmonella typhimurium orotate phosphoribosyltransferase (PMID 7545005).
  5-Phospho-alpha-D-ribose 1-diphosphate + Orotate => Orotidine 5'-phosphate + Diphosphate; rate law Michaelis-Menten; pH 8, 30 °C; kcat 34 ± 0.6 s^-1, concentration(Orotate) 1e-05 to 8e-05 M, concentration(5-Phospho-alpha-D-ribose 1-diphosphate) 0.001 M, kcat/Km(Orotate) 1.3e+06 M^-1 s^-1, Km(Orotate) 2.6e-05 ± 1e-06 M, concentration(unknown compound) 0.002 mg/ml
  Orotate + 5-Phospho-alpha-D-ribose 1-diphosphate => Diphosphate + Orotidine 5'-phosphate; rate law Michaelis-Menten; pH 8, 30 °C; Km(5-Phospho-alpha-D-ribose 1-diphosphate) 4.9e-05 ± 5e-06 M, kcat 34 ± 0.6 s^-1, kcat/Km(5-Phospho-alpha-D-ribose 1-diphosphate) 6.9e+05 M^-1 s^-1, concentration(5-Phospho-alpha-D-ribose 1-diphosphate) 2e-05 to 0.00016 M, concentration(Orotate) 0.0003 M, concentration(unknown compound) 0.002 mg/ml
  Orotate + 5-Phospho-alpha-D-ribose 1-diphosphate => Orotidine 5'-phosphate + Diphosphate
  5-Phospho-alpha-D-ribose 1-diphosphate + Orotate => Diphosphate + Orotidine 5'-phosphate
  Orotidine 5'-phosphate + Diphosphate => Orotate + 5-Phospho-alpha-D-ribose 1-diphosphate
Salmonella typhimurium: orotate phosphoribosyltransferase (EC 2.4.2.10), pyrE (P08870). Source: Structure and function of Salmonella typhimurium orotate phosphoribosyltransferase: protein complementation reveals shared active sites (PMID 7545006).
  Orotate + 5-Phospho-alpha-D-ribose 1-diphosphate => Diphosphate + Orotidine 5'-phosphate; rate law Michaelis-Menten; pH 8, 30 °C; concentration(unknown compound) 0.002 mg/ml, concentration(Orotate) 1e-05 to 8e-05 M, Km(Orotate) 2.6e-05 ± 1e-06 M, kcat/Km(Orotate) 1.3e+06 M^-1 s^-1, concentration(5-Phospho-alpha-D-ribose 1-diphosphate) 0.001 M, Vmax 0.001467 ± 1.667e-05 katal g^-1
  5-Phospho-alpha-D-ribose 1-diphosphate + Orotate => Diphosphate + Orotidine 5'-phosphate
  5-Phospho-alpha-D-ribose 1-diphosphate + Orotate => Orotidine 5'-phosphate + Diphosphate
  Diphosphate + Orotidine 5'-phosphate => Orotate + 5-Phospho-alpha-D-ribose 1-diphosphate
  Orotidine 5'-phosphate + Diphosphate => 5-Phospho-alpha-D-ribose 1-diphosphate + Orotate